Automatic matches of the figure's words to Homo sapiens gene names (unchecked): AMD1, SRM, SAT1, SMS

Caption: The polyamine pathway. (A) Polyamines at physiological pH: Putrescine (+2, ∼8Å), Spermidine (+3, ∼12Å), Spermine (+4, ∼16Å). (B) Polyamine synthesis and recycling. S-adenosylmethionine decarboxylase (AMD1) and ornithine decarboxylase (ODC) are rate limiting steps in polyamine synthesis. AMD1 decarboxylates S-adenosylmethionine (SAM) to decarboxylated SAM (dcSAM) so that dcSAM can provide aminopropyl groups added to putrescine to make spermidine by spermidine synthase (SRM) and added to spermidine to make spermine by spermine synthase (SMS). Spermine can be recycled to spermidine directly by spermine oxidase (SMOX). Spermine and spermidine can be recycled to spermidine and putrescine, respectively, by spermidine/spermine-N1-acetyltransferase (SAT1) followed by oxidation by polyamine oxidase (PAO).
Paper: Increased Polyamines Alter Chromatin and Stabilize Autoantigens in Autoimmune Diseases. Wesley H. Brooks. Front Immunol. 2013;4:91. PMC3627976, F1
Pathway figure: The polyamine pathway
